NECAB2 (N-terminal EF-hand calcium binding protein 2)
Signalling relations curated in SPIKE. Organism: Homo sapiens.

Interacts with: VTA1 (IP) [PMID 16189514, 16713569]; PSMA1 (IP) [PMID 16189514, 16713569]; CCDC33 (Y2H) [PMID 16189514]; CAPN3 (IP) [PMID 16189514, 16713569]; CCNK (IP) [PMID 16189514, 16713569]; USP7 (IP) [PMID 16713569]; LNX1 (IP) [PMID 16189514, 16713569]; NEK6 (IP) [PMID 16189514, 16713569]; DGCR6L (IP) [PMID 16713569]; GTPBP10 (Y2H) [PMID 16189514]; NOC4L (Y2H) [PMID 16189514]; NTAQ1 (Y2H) [PMID 16189514]; RUNX1T1 (IP) [PMID 16189514, 16713569]; FXR2 (IP) [PMID 16189514, 16713569]; KANSL1 (Y2H) [PMID 16189514]; TEX11 (IP) [PMID 16189514, 16713569]; DFFA (IP) [PMID 16189514, 16713569]; NECAB2 (Y2H) [PMID 16189514]; NECAB2 (Y2H) [PMID 16189514]; CENPO (Y2H) [PMID 16189514]; RCOR3 (IP) [PMID 16189514, 16713569]